Pathway figure: The l-leucine biosynthesis pathway of Corynebacterium glutamicum and the metabolic engineering steps performed in this study
Paper: Improvement of l-Leucine Production in Corynebacterium glutamicum by Altering the Redox Flux. Ying-Yu Wang, et al. Int J Mol Sci. 2019 Apr;20(8):2020. PMC6515235, F1
Possible Homo sapiens genes, matched automatically to the figure's text: PAEP, H6PD, CD300C, PHKA2

Caption: The l-leucine biosynthesis pathway of Corynebacterium glutamicum and the metabolic engineering steps performed in this study. Enzymes and corresponding genes are shown. An encircled minus indicates repression of gene expression (solid lines). Deletion of the gene encoding LtbR is indicated by green “×”. Red thick arrows indicate increased metabolic fluxes. Introduction of enzymatic reactions are highlighted in blue. NADPH and NADP+ are highlighted in grey shaded boxes. Abbreviations: AHAS—acetotydroxyacid synthetase; AHAIR—acetohydroxyacid isomeroreductase; DHAD—dihydroxyacid dehydratase; TA—branched-chain amino acid transaminase; IPMS—α-isopropylmalate synthase; IPMI—α-isopropylmalate isomerase; IPMD—β-isopropylmalate dehydrogenase; LeuDH—leucine dehydrogenase; PEP—phosphoenolpyruvate; OAA—oxaloacetic acid; TCA—tricarboxylic acid cycle; GDH and RocG—glutamate dehydrogenase.
